MNXR167145: reaction in the MetaNetX namespace

Reaction: a 1-O-(1Z-alkenyl)-sn-glycero-3-phosphoethanolamine (MNXM1107282) + H2O (WATER) = 1-O-(1Z-alkenyl)-sn-glycerol (MNXM1107817) + phosphoethanolamine (MNXM187)
Not balanced or not checked.
Compounds:
- a 1-O-(1Z-alkenyl)-sn-glycero-3-phosphoethanolamine (MNXM1107282; chebi:77288), C7H15NO6P*, charge 0, SMILES [*]/C=C\OC[C@@H](O)COP(=O)([O-])OCC[NH3+]
- H2O (WATER; mnx:WATER), H2O, charge 0, SMILES [H]O[H]
- 1-O-(1Z-alkenyl)-sn-glycerol (MNXM1107817; chebi:77297), C5H9O3*, charge 0, SMILES [*]/C=C\OC[C@@H](O)CO
- phosphoethanolamine (MNXM187; chebi:58190), C2H7NO4P, charge -1, SMILES [NH3+]CCOP(=O)([O-])[O-]

The same reaction in each source database:
- Rhea 36199: a 1-O-(1Z-alkenyl)-sn-glycero-3-phosphoethanolamine + H2O = 1-O-(1Z-alkenyl)-sn-glycerol + phosphoethanolamine + H(+)
